Orm2
Organism: Mus musculus
Protein name: Alpha-1-acid glycoprotein 2

Receptors in cell-cell communication lists:
- Ccr5 (C-C chemokine receptor type 5): listed by OmniPath ligrecextra; PMID 11336643